Pathway: ADP-L-glycero-beta-D-manno-heptose biosynthesis
Organism: Pectobacterium atrosepticum (strain SCRI 1043 / ATCC BAA-672) (Erwinia carotovora subsp. atroseptica)

Class: Nucleotide-sugar biosynthesis

Sub-pathway: ADP-L-glycero-beta-D-manno-heptose from D-glycero-beta-D-manno-heptose 7-phosphate
Step 1 of 4: Bifunctional protein HldE, gene hldE (ECA3584), UniProt Q6D164, EC 2.7.1.167, 2.7.7.70
  D-glycero-beta-D-manno-heptose 7-phosphate + ATP = D-glycero-beta-D-manno-heptose 1,7-bisphosphate + ADP + H(+) [RHEA:27473]
  D-glycero-beta-D-manno-heptose 1-phosphate + ATP + H(+) = ADP-D-glycero-beta-D-manno-heptose + diphosphate [RHEA:27465]
  Evidence for the pathway: by sequence model
Step 3 of 4: Bifunctional protein HldE, gene hldE (ECA3584), UniProt Q6D164, EC 2.7.1.167, 2.7.7.70
  D-glycero-beta-D-manno-heptose 7-phosphate + ATP = D-glycero-beta-D-manno-heptose 1,7-bisphosphate + ADP + H(+) [RHEA:27473]
  D-glycero-beta-D-manno-heptose 1-phosphate + ATP + H(+) = ADP-D-glycero-beta-D-manno-heptose + diphosphate [RHEA:27465]
  Evidence for the pathway: by sequence model
Step 4 of 4: ADP-L-glycero-D-manno-heptose-6-epimerase, gene hldD (ECA0165), UniProt Q6DAT7, EC 5.1.3.20
  ADP-D-glycero-beta-D-manno-heptose = ADP-L-glycero-beta-D-manno-heptose [RHEA:17577]
  Cofactors: NADP(+)
  Function: Catalyzes the interconversion between ADP-D-glycero-beta-D-manno-heptose and ADP-L-glycero-beta-D-manno-heptose via an epimerization at carbon 6 of the heptose.
  Evidence for the pathway: by sequence model
